Causal activity model. Organism: Mus musculus.

1. activity of Large1 [mutant phenotype: PMID 19797173]
   occurs in: ventricle cardiac muscle [PMID 19797173]
   is causally upstream of or within step 2 (glycoprotein biosynthetic process) [mutant phenotype: PMID 19797173]

2. glycoprotein biosynthetic process

3. activity of Large1 [mutant phenotype: PMID 19797173]
   occurs in: ureteral smooth muscle layer smooth muscle component [PMID 19797173]
   is causally upstream of or within step 4 (glycoprotein biosynthetic process) [mutant phenotype: PMID 19797173]

4. glycoprotein biosynthetic process

5. activity of Dag1 [mutant phenotype: PMID 19797173]
   occurs in: regular cardiac myocyte [PMID 19797173]
   is causally upstream of or within heart development [mutant phenotype: PMID 19797173]

6. activity of Dag1 [mutant phenotype: PMID 19797173]
   occurs in: regular cardiac myocyte [PMID 19797173]
   is causally upstream of or within heart morphogenesis [mutant phenotype: PMID 19797173]

7. activity of Dag1 [mutant phenotype: PMID 19797173]
   occurs in: regular cardiac myocyte [PMID 19797173]

8. activity of Dag1 [mutant phenotype: PMID 19797173]
   occurs in: ureteral smooth muscle layer smooth muscle component [PMID 19797173]

Gene products: Dag1, Large1

Model: Dag1 mouse PMID:21129441